A KEGG ortholog group

Pathways
- mTOR signaling pathway (map04150)
- PI3K-Akt signaling pathway (map04151)
- Proteoglycans in cancer (map05205)

Functional classification
- KEGG Orthology (KO) > Brite Hierarchies > Protein families: genetic information processing > Messenger RNA biogenesis
- KEGG Orthology (KO) > Brite Hierarchies > Protein families: genetic information processing > Translation factors
- Messenger RNA biogenesis > Eukaryotic type > mRNA surveillance and transport factors > Transport factors > eIF4F and regulatory proteins
- Messenger RNA biogenesis > Eukaryotic type > mRNA surveillance and transport factors > mRNA cycle factors > Stress granule specific factors
- Translation factors > Eukaryotic type > Initiation factors > eIF-4

This ortholog is translation initiation factor 4B.
KEGG ortholog K03258
Symbol: EIF4B

Genes in model organisms
- Homo sapiens (human): EIF4B
- Mus musculus (house mouse): Eif4b
- Drosophila melanogaster (fruit fly): eIF4B
- Saccharomyces cerevisiae (budding yeast): TIF3
- Arabidopsis thaliana (thale cress): EIF4B2, EIF4B1, AT4G38710
- Rattus norvegicus (rat): Eif4b
- Danio rerio (zebrafish): eif4bb, eif4ba
- Schizosaccharomyces pombe (fission yeast): sce3
- Oryza sativa japonica (Japanese rice): 4329233, 4329860, 4336174

Cross-references
- GO: 0003743

References
- Ozes AR et al. Duplex unwinding and ATPase activities of the DEAD-box helicase eIF4A are coupled by eIF4G and eIF4B. J Mol Biol 412:674-87 (2011) doi:10.1016/j.jmb.2011.08.004
